EC 3.4.24.15: thimet oligopeptidase (BRENDA) (part 5 of 6)
Reaction: Preferential cleavage of bonds with hydrophobic residues at P1, P2 and P3' and a small residue at P1' in substrates of 5-15 residues
Expression in Homo sapiens: up-regulated (enzyme mRNA and protein are consistently up-regulated by shear stress, which can be completely prevented by pre-treatment of cells with either N-acetylcysteine, superoxide dismutase, or catalase, confirming ROS involvement) [Guinan 2013]; up-regulated (expression and activity of thimet oligopeptidase are increased in the hippocampus of subjects with temporal lobe epilepsy) [Simoes 2014]
Localisation in Homo sapiens: cytosol [Saric 2001, Sanden 2008, Icimoto 2017]; cell surface (secretion to the medium) [Sanden 2008]; extracellular [Sanden 2008]; intracellular (intracellular EP24.15 is present throughout the cell, both cytosolic and particulate, with less nuclear localization and no co-localization with either the endoplasmatic reticulum marker calnexin or Golgi marker GM130, overview) [Sanden 2008]; particle-bound [Sanden 2008]; wide distribution [Kitabgi 2006]; cytosol (EP24.15 colocalizes with calmodulin in the cytosol of resting HEK293 cells) [Russo 2009]; extracellular (the enzyme is secreted) [Russo 2009]; overexpression of calmodulin in HEK293 cells is sufficient to greatly increase the A23187-stimulated secretion of EP24.15, which can be inhibited by the calmodulin inhibitor calmidazolium [Russo 2009]; soluble [Guinan 2013]; the enzyme shows a broad tissue and subcellular compartment distribution [Ferreira 2013]
Source tissue in Homo sapiens: erythrocyte [Barrett 1995]; HeLa cell [Saric 2001, Dubois 2006, Saric 2004]; kidney (embryonic kidney) [Shivakumar 2005]; brain [Sanden 2008, Simoes 2014]; gonad [Sanden 2008]; HEK-293 cell [Sanden 2008, Icimoto 2017]; ubiquitous expression [Sanden 2008]; pituitary gland [Sanden 2008]; HT-29 cell (colon cancer cell line) [Kitabgi 2006]; wide distribution [Kitabgi 2006]; HEK-293 cell (EP24.15 colocalizes with calmodulin in the cytosol of resting HEK293 cells) [Russo 2009]; aortic endothelial cell [Guinan 2013]; enzyme expression analysis by quantitative real-time PCR [Guinan 2013]; vascular endothelial cell [Guinan 2013]; hippocampus (enzyme immunostaining in the sclerotic hippocampus) [Simoes 2014]; the enzyme shows a broad tissue and subcellular compartment distribution [Ferreira 2013]
Variants in Homo sapiens: E469R/R498T (site-directed mutagenesis of the substrate recognition residues leads to a swap of substrate specificity from thimet oligopeptidase to neurolysin, EC 3.4.24.16, the mutant cleaves neurolysin sites, overview) [Lim 2007]; H495N/E469R/R498T (site-directed mutagenesis of the substrate recognition residues leads to a swap of substrate specificity from thimet oligopeptidase to neurolysin, EC 3.4.24.16, the mutant cleaves neurolysin sites, overview) [Lim 2007]; M490R/E469R/R498T (site-directed mutagenesis of the substrate recognition residues leads to a swap of substrate specificity from thimet oligopeptidase to neurolysin, EC 3.4.24.16, the mutant cleaves neurolysin sites, overview) [Lim 2007]; M490R/H495N/E469R (site-directed mutagenesis of the substrate recognition residues leads to a swap of substrate specificity from thimet oligopeptidase to neurolysin, EC 3.4.24.16, the mutant cleaves TOP and neurolysin sites, overview) [Lim 2007]; M490R/H495N/R498T (site-directed mutagenesis of the substrate recognition residues leads to a swap of substrate specificity from thimet oligopeptidase to neurolysin, EC 3.4.24.16, the mutant cleaves TOP and neurolysin sites, overview) [Lim 2007]; H600A (the mutation affects both Km and kcat, the mutant shows changes in the pH-profile, overview) [Machado 2010]
Subunits in Homo sapiens: interaction of enzyme with type 2 bradykinin receptor and with angiotensin II type I receptor [Shivakumar 2005]; x * 72000, SDS-PAGE [Dubois 2006]; x * 78000 [Sanden 2008]; dimer [Icimoto 2017]; monomer (active form, stabilized by H2O2) [Icimoto 2017]
Molecular weight in Homo sapiens: 72000 Da (x * 72000, SDS-PAGE) [Dubois 2006]; 78000 Da (x * 78000) [Sanden 2008]
pH optimum in Homo sapiens: 7.5 (assay at) [Lim 2007, Kessler 2011]; 7.4 (assay at) [Machado 2010, Ferreira 2013]
pH range in Homo sapiens: pH-profiles of TOP H600A mutant and wild-type enzyme [Machado 2010]
Temperature optimum in Homo sapiens: 37 °C (assay at) [Lim 2007, Machado 2010, Kessler 2011, Ferreira 2013]
Stability in Homo sapiens: H2O2 stabilizes the monomeric enzyme form [Icimoto 2017]
Oxidation stability in Homo sapiens: H2O2 activates the enzyme [Icimoto 2017]
Crystal structure in Homo sapiens: hanging-drop vapour diffusion method, recombinant enzyme expressed in Escherichia coli [Ray 2004]; purified recombinant mutant E469R/R498T, hanging drop vapour diffusion method, 4°C, 0.001 ml of 10 mg/ml protein is mixed with 0.001 ml of well solution containing 100 mM sodium cacodylate, pH 6.5, 100 mM magnesium acetate, 2 mM 2-mercaptoethanol, and 12-14% w/v polyethylene glycol 6000, cryoprotection by 25% glycerol, X-ray diffraction structure determination and analysis at 1.94 A resolution [Lim 2007]; crystal structure determination [Kitabgi 2006]
Cloning in Homo sapiens: expression of wild-type and mutant enzymes in Escherichia coli strain BL21(DE3) [Lim 2007]; expression of N-terminally HA- or FLAG-tagged enzyme in HEK-293 cells, subcellular localization in the transformed cells, overview [Sanden 2008]; expressed in HeLa cells and in Escherichia coli [Kessler 2011]; expression analysis by quantitative real-time PCR [Guinan 2013]; recombinant expression of GST-tagged enzyme in Escherichia coli [Ferreira 2013]
Purification in Homo sapiens: recombinant wild-type and mutant enzymes from Escherichia coli strain Bl21(DE3) [Lim 2007]; recombinant GST-tagged enzyme from Escherichia coli by glutathione affinity chromatography to over 95% homogeneity, the protein is released from the GST fusion by cleavage with thrombin [Ferreira 2013]
Application in Homo sapiens: medicine (enzyme is involved in extracellular activation of CPI-0004Na prodrug) [Dubois 2006]
Names used in Homo sapiens: TOP [Lim 2007, Machado 2010, Kessler 2011, Guinan 2013, Simoes 2014, Ferreira 2013, Icimoto 2017]; EP24.15 [Sanden 2008, Russo 2009]; EP 24.15 [Kitabgi 2006]; the enzyme is a member of M3 metallopeptidase family that contains the HEXXH motif [Machado 2010]; thimet oligopeptidase [Kessler 2011]; thimet-oligopeptidase [Ferreira 2013]; THOP1 [Icimoto 2017]

Protein in Mus musculus: studied in [Kim 2003, Jeske 2004, Kitabgi 2006, Crack 1999, Wu 2005, Russo 2009]; C57BL/6 mice [Paschoalin 2007]; female C57BL?6J [Cyr 2010]; Thop1 (Q8C1A5) [Santos 2019]
Natural substrates and products in Mus musculus: activity in cytosol may be significant for regulation of major histocompatibility complex class I expression. The enzyme form in the extracellular space is significant for neuropeptide processing [Kim 2003]; bradykinin + H2O -> ? [Paschoalin 2007]; the enzyme is involved in angiogenesis and tumor growth, overview [Paschoalin 2007]; neurotensin + H2O -> ? [Paschoalin 2007]; the enzyme is active in inactivation of neuropeptides, biological relevance, overview [Kitabgi 2006]; neuromedin N + H2O -> ? (degradation) [Kitabgi 2006]; neurotensin + H2O -> ? (degradation) [Kitabgi 2006]; pyroGlu-His-Trp-Ser-Tyr-Gly-Leu-Arg-Pro-Gly + H2O -> pyroGlu-His-Trp-Ser-Tyr + Gly-Leu-Arg-Pro-Gly (i.e. luteinizing hormone-releasing hormone or LHRH; product: i.e. luteinizing hormone-releasing hormone(1-5) or LHRH-(1-5)) [Wu 2005]; gonadotrophin-releasing hormone + H2O -> ? [Cyr 2010, Santos 2019]
Substrates and products in Mus musculus: Abz-GFSIFR-EDDnp + H2O -> Abz-GFSI + FR-EDDnp [Paschoalin 2007]; Abz-GFSPFR-EDDnp + H2O -> Abz-GFS + PFR-EDDnp [Paschoalin 2007]; Abz-GFSPFRQ-EDDnp + H2O -> Abz-GFSP + FRQ-EDDnp [Paschoalin 2007]; Abz-NKPRRPQ-EDDnp + H2O -> Abz-NKPR + RPQ-EDDnp [Paschoalin 2007]; Abz-RPPGFSPFRQ-EDDnp + H2O -> Abz-RPPGFS + PFRQ-EDDnp [Paschoalin 2007]; substrate and cleavage site specificity, overview, no activity with GFPPFRQ [Paschoalin 2007]; neurotensin + H2O -> ? (cleavage of Arg-Arg bonds) [Paschoalin 2007]; bradykinin + H2O -> ? [Kitabgi 2006]; neuromedin N + H2O -> ? (i.e. H-Lys-Ile-Pro-Tyr-Ile-Leu-OH) [Kitabgi 2006]; neurotensin + H2O -> ? (cleavage of the Arg8-Arg9 bond) [Kitabgi 2006]; somatostatin + H2O -> ? [Kitabgi 2006]; 7-methoxycoumarin-4-acetyl-Pro-Leu-Gly-Pro-D-Lys-2,4-dinitrophenyl + H2O -> ? (fluorogenic substrate) [Crack 1999]
Metals and ions in Mus musculus: Zn2+ (metalloendopeptidase containing a HEXXHmotif) [Kitabgi 2006]; Zn2+ (zinc metalloendopeptidase) [Wu 2005]; Zn2+ (required) [Russo 2009]; Zn2+ (a zinc-dependent endopeptidase) [Santos 2019]
Activators (+) in Mus musculus: Calmodulin (interaction with calmodulin is important for the secretion of thimet oligopeptidase following stimulation. Overexpression of calmodulin in HEK293 cells is sufficient to greatly increase the A23187-stimulated secretion of EP24.15, which can be inhibited by the calmodulin inhibitor calmidazolium) [Russo 2009]; secretion of EP24.15 from AT-t20 cells can be stimulated by A23187 and corticotrophin-releasing hormone and blocked by brefeldin A and nocodazole [Russo 2009]
Inhibitors (-) in Mus musculus: JA-2 (almost complete inhibition at 0.003 mM) [Paschoalin 2007]; no inhibition by bestatin, captopril, leupeptin, and E64, poor inhibition by PMSF [Paschoalin 2007]; o-phenanthroline (complete inhibition at 4 mM) [Paschoalin 2007]; Pro-Ile (13% inhibition at 1 mM) [Paschoalin 2007]; S-nitroso-N-acetylpenicillamine (inhibition is prevented by DTT) [Paschoalin 2007]; Z-Pro-prolinal (12% inhibition at 0.001 mM) [Paschoalin 2007]; cPP-Ala-Ala-Tyr-pAB [Kitabgi 2006]; JMV390-1 [Kitabgi 2006]; o-phenanthroline (strong inhibition) [Kitabgi 2006]; phosphodiepryl 08 [Kitabgi 2006]; phosphodiepryl 21 [Kitabgi 2006]; phosphodiepryl 33 [Kitabgi 2006]; N-[1-(RS)-carboxyl-2-phenylethyl]-Ala-Ala-Phe-4-amino-benzoate (i.e. cFP-AAF-pAB, an active site-directed inhibitor) [Crack 1999]; secretion of EP24.15 from AT-t20 cells can be stimulated by A23187 and corticotrophin-releasing hormone and blocked by brefeldin A and nocodazole [Russo 2009]; Pro-Ile [Santos 2019]
Specific activity in Mus musculus: substrate specificity, and cell proliferation assay, overview [Paschoalin 2007]; 0.1 µmol/min/mg (purified recombinant enzyme, substrate peptide GFSPFRQ) [Paschoalin 2007]
Function in Mus musculus: physiological function (EP24.15 is a soluble, neuropeptide-degrading metalloenzyme and plays a role in the degradation of neuropeptides acting at the external cell surface and in the physiological metabolism of neuropeptides) [Crack 1999]; physiological function (involvement of EP24.15 in the modulation of hypothalamic luteinizing hormone-releasing hormone, LHRH, neuronal function) [Wu 2005]; metabolism (TOP is regulated by estradiol in female mice) [Cyr 2010]; physiological function (TOP is a neuropeptidase involved in the regulation of several physiological functions including reproduction. Among its substrates is gonadotrophin-releasing hormone, an important hypothalamic hormone that regulates the synthesis and release of estradiol and facilitates female sexual behaviour) [Cyr 2010]; evolution (THOP1 belongs to M3 family of zinc-dependent endopeptidases) [Santos 2019]; malfunction (enzyme knockout mice, phenotype, detailed overview) [Santos 2019]; THOP1's maximal enzymatic activity is maintained by partial S-glutathionylation, a mechanism that apparently triggers protein oligomerization to dimeric and trimeric catalytically inactive complexes. Semiquantitative peptidome analyses, overview [Santos 2019]; physiological function (THOP1 is involved in brain disorders such as depression, attention and memory retention deficits, in addition to immune-stimulated neurodegeneration and infection induced inflammation. The predominant intracellular localization of THOP1 suggests that extracellular neuropeptide and hormone degradation may not be its main biological role. THOP1 participates in antigen presentation by major histocompatibility class I (MHC I) molecules acting downstream of the proteasome. THOP1 is a rate-limiting peptidase for bradykinin inactivation in peripheral tissues) [Santos 2019]
Localisation in Mus musculus: cytosol (activity in cytosol may be significant for regulation of major histocompatibility complex class I expression) [Kim 2003]; extracellular (the enzyme form in the extracellular space is significant for neuropeptide processing) [Kim 2003]; extracellular (biotinylated enzyme is released into the cell media similar to constitutive release. Secretion inhibitor glyburide decreases the amount of enzyme released into media) [Jeske 2004]; plasma membrane (localized between lipid rafts in the plasma membrane, at the exofacial leaflet of lipid rafts. Biotinylated enzyme is released into the cell media similar to constitutive release) [Jeske 2004]; extracellular (secreted enzyme) [Paschoalin 2007]; no activity in membranes of B16F10-Nex2 cells, overview [Paschoalin 2007]; soluble [Paschoalin 2007]; membrane (synaptic and fundus membranes in brain) [Kitabgi 2006]; wide distribution [Kitabgi 2006]; synapse [Kitabgi 2006]; determination of subcellular localization, fractionation and immunohistochemic analysis, overview [Crack 1999]; plasma membrane (EP24.15 is associated with the extracellular surface of the cell discernable from the secreted enzyme) [Crack 1999]; extracellular (EP24.15 is secreted) [Wu 2005]; extracellular (the enzyme is secreted) [Russo 2009]; secretion of EP24.15 from AT-t20 cells can be stimulated by A23187 and corticotrophin-releasing hormone and blocked by brefeldin A and nocodazole [Russo 2009]; nucleus (exclusively) [Cyr 2010]; cell surface [Santos 2019]; cytosol [Santos 2019]; extracellular (the enzyme is secreted. THOP1 secretion from cultured cells has been shown to occur through an unconventional secretory pathway, and is facilitated by interaction with 14-3-3 epsilon and/or calmodulin, the process is regulated by phosphorylation of THOP1 at Ser644) [Santos 2019]; THOP1 can be secreted or associated to the external surface of the plasma membrane to function as a neuropeptide-degrading enzyme. The amount of THOP1 found in the nucleus is inversely correlated with that found in the cytosol and associated to the cytosolic face of organelles, suggesting that the enzyme can be mobilized from one intracellular compartment to the other. Predominant intracellular localization of THOP1 [Santos 2019]; nucleus [Santos 2019]
Source tissue in Mus musculus: GT1-7 cell (hypothalamic neuronal cell) [Jeske 2004]; B16F10-Nex2 cell (melanoma cell line) [Paschoalin 2007]; brain [Kitabgi 2006, Crack 1999, Cyr 2010, Santos 2019]; wide distribution [Kitabgi 2006]; N1E-115 cell (neuroblastoma cells) [Kitabgi 2006]; neuron (primary culture) [Kitabgi 2006]; testis (high enzyme content) [Kitabgi 2006]; AtT-20 cell (a pituitary tumour cell line) [Crack 1999, Russo 2009]; gonad [Crack 1999]; pituitary gland [Crack 1999]; brain (median eminence and preoptic area in close proximity with LHRH cell bodies) [Wu 2005]; GT1-7 cell (hypothalamic cell line, shows low level secretion of EP24.15) [Wu 2005]; hypothalamus [Wu 2005]; during embryonic development, EP24.15 is localized in the same neuroanatomical regions as LHRH and LHRH-(1-5) [Wu 2005]; neuron (LHRH neurons) [Wu 2005]; hypothalamus (the nuclear thimet oligopeptidase is coexpressed with estrogen receptor alpha in hypothalamic cells, and also in ventrolateral portion of the ventromedial hypothalamic nucleus and the midbrain central grey) [Cyr 2010]; bone marrow [Santos 2019]; endocrine gland [Santos 2019]; THOP1 is ubiquitously expressed in mammalian cells and tissues, and in rodents its specific activity is highest in brain, endocrine tissues, bone marrow and immune system [Santos 2019]; neuron [Santos 2019]
Post-translational modification in Mus musculus: phosphoprotein (phosphorylation of THOP1 at Ser644 regulates its secretion and interaction with 14-3-3 epsilon, as well as its catalytic activity toward gonadotrophin-releasing hormone (GnRH)) [Santos 2019]; side-chain modification (THOP1's maximal enzymatic activity is maintained by partial S-glutathionylation, a mechanism that apparently triggers protein oligomerization to dimeric and trimeric catalytically inactive complexes) [Santos 2019]
Variants in Mus musculus: E502Q (inactive mutant enzyme) [Kim 2003]; generation of enzyme knockout mice, phenotype, detailed overview. Wild-type and THOP1-/- mice demonstrate similar basal nociceptive sensibility in the hot plate test. Analysis of a potential depressive-like phenotype of THOP1-/-. THOP1-/- animals seem to have an impairment in their memory retention process [Santos 2019]
Subunits in Mus musculus: x * 78000, three-dimensional structure, comparison to EC 3.4.24.16 [Kitabgi 2006]
Molecular weight in Mus musculus: 78000 Da (x * 78000, three-dimensional structure, comparison to EC 3.4.24.16) [Kitabgi 2006]
pH optimum in Mus musculus: 7.4 (assay at) [Paschoalin 2007, Crack 1999]
Temperature optimum in Mus musculus: 37 °C (assay at) [Paschoalin 2007, Crack 1999]
Cloning in Mus musculus: expression of His-tagged enzyme in Escherichia coli strain BL21(DE3) [Paschoalin 2007]; cloned from testis and brain [Kitabgi 2006]; gene Thop1, genotyping, enzyme expression analysis [Santos 2019]
Purification in Mus musculus: native enzyme from brain [Kitabgi 2006]
Names used in Mus musculus: EP24.15 [Kim 2003, Crack 1999, Wu 2005, Russo 2009, Cyr 2010]; TOP [Paschoalin 2007, Cyr 2010]; EP 24.15 [Kitabgi 2006]; endopeptidase EC 3.4.24.15 [Crack 1999]; THOP1 [Santos 2019]

Protein in Sus scrofa: studied in [Dahms 1992, Rioli 1998, Akopyan 1994, Oliveira 2002, Machado 2006]
Substrates and products in Sus scrofa: Ala-Gly-Cys-Lys-Asn-Phe-Phe-Trp-Lys-Thr-Phe-Thr-Ser-Cys + H2O -> ? (i.e. somatostatin, cleavage sites: Asn5-Phe6, Phe6-Phe7 and Thr10-Phe11) [Dahms 1992]; Arg-Pro-Lys-Pro-Gln-Gln-Phe-Phe-Gly-Leu-Met + H2O -> peptide fragments (i.e. substance P, cleavage sites: Gln5-Gln6, Phe7-Phe8, Phe8-Gly9) [Dahms 1992]; Arg-Pro-Pro-Gly-Phe-Ser-Pro-Phe-Arg + H2O -> Arg-Pro-Pro-Gly-Phe + Ser-Pro-Phe-Arg (i.e. bradykinin, cleavage site: Phe5-Ser6) [Dahms 1992, Rioli 1998]; Asp-Arg-Val-Tyr-Ile-His-Pro-Phe + H2O -> Asp-Arg-Val-Tyr + Ile-His-Pro-Phe (i.e. angiotensin II, cleavage site: Tyr4-Ile5) [Dahms 1992]; cholecystokinin-8 -> peptide fragments (sulfated) [Dahms 1992]; corticotropin-like intermediate lobe peptide -> peptide fragments [Dahms 1992]; pGlu-His-Trp-Ser-Tyr-Gly-Leu-Arg-Pro-Gly-NH2 + H2O -> pGlu-His-Trp-Ser-Tyr + Gly-Leu-Arg-Pro-Gly-NH2 (i.e. luteinizing hormone-releasing hormone) [Dahms 1992]; pGlu-Leu-Tyr-Glu-Asn-Lys-Pro-Arg-Arg-Pro-Tyr-Ile-Leu -> pGlu-Leu-Tyr-Glu-Asn-Lys-Pro-Arg + Arg-Pro-Tyr-Ile-Leu (i.e. neurotensin) [Dahms 1992]; Tyr-Gly-Gly-Phe-Leu-Arg-Arg-Ile + H2O -> Tyr-Gly-Gly-Phe-Leu + Arg-Arg-Ile [Dahms 1992]; vasoactive intestinal peptide -> peptide fragments [Dahms 1992]; adrenorphin -> peptide fragments [Rioli 1998]; pGlu-His-Trp-Ser-Tyr-Gly-Leu-Arg-Pro-Gly-NH2 + H2O -> pGlu-His-Trp-Ser-Tyr + Gly-Leu-Arg-Pro-Gly-NH2 [Rioli 1998]; pGlu-Leu-Tyr-Glu-Asn-Lys-Pro-Arg-Arg-Pro-Tyr-Ile-Leu -> pGlu-Leu-Tyr-Glu-Asn-Lys-Pro-Arg + Arg-Pro-Tyr-Ile-Leu [Rioli 1998]; Tyr-Gly-Gly-Phe-Leu-Arg-Arg-Ile + H2O -> Tyr-Gly-Gly-Phe-Leu + Arg-Arg-Ile (i.e. dynorphin A(1-8)) [Rioli 1998]; Val-Tyr-Ile-His-Pro-Phe-His-Leu + H2O -> ? (i.e. angiotensin I) [Rioli 1998]; propionyl-Gly-Ser-Pro-(farnesyl-Cys)-Val-Leu-Met -> propionyl-Gly-Ser-Pro-(farnesyl-Cys) + Val-Leu-Met [Akopyan 1994]; (o-aminobenzoyl)-GGFLRRAQ-(N-(2,4-dinitrophenyl)ethylenediamine) + H2O -> (o-aminobenzoyl)-GGFLR + RAQ-(N-(2,4-dinitrophenyl)ethylenediamine) [Oliveira 2002]; (o-aminobenzoyl)-GGFLRRDQ-(N-(2,4-dinitrophenyl)ethylenediamine) + H2O -> (o-aminobenzoyl)-GGFLR + RDQ-(N-(2,4-dinitrophenyl)ethylenediamine) [Oliveira 2002]; (o-aminobenzoyl)-GGFLRREQ-(N-(2,4-dinitrophenyl)ethylenediamine) + H2O -> (o-aminobenzoyl)-GGFLR + REQ-(N-(2,4-dinitrophenyl)ethylenediamine) [Oliveira 2002]; (o-aminobenzoyl)-GGFLRRFQ-(N-(2,4-dinitrophenyl)ethylenediamine) + H2O -> (o-aminobenzoyl)-GGFLR + RFQ-(N-(2,4-dinitrophenyl)ethylenediamine) + (o-aminobenzoyl)-GGFLRR + FQ-(N-(2,4-dinitrophenyl)ethylenediamine) (cleavage at the R-R or at the R-X bond) [Oliveira 2002]
Substrates and products in Sus scrofa: (o-aminobenzoyl)-GGFLRRHQ-(N-(2,4-dinitrophenyl)ethylenediamine) + H2O -> (o-aminobenzoyl)-GGFLR + RHQ-(N-(2,4-dinitrophenyl)ethylenediamine) + (o-aminobenzoyl)-GGFLRR + HQ-(N-(2,4-dinitrophenyl)ethylenediamine) (cleavage at the R-R or at the R-X bond) [Oliveira 2002]; (o-aminobenzoyl)-GGFLRRIQ-(N-(2,4-dinitrophenyl)ethylenediamine) + H2O -> (o-aminobenzoyl)-GGFLR + RIQ-(N-(2,4-dinitrophenyl)ethylenediamine) + (o-aminobenzoyl)-GGFLRR + IQ-(N-(2,4-dinitrophenyl)ethylenediamine) (cleavage at the R-R or at the R-X bond) [Oliveira 2002]; (o-aminobenzoyl)-GGFLRRLQ-(N-(2,4-dinitrophenyl)ethylenediamine) + H2O -> (o-aminobenzoyl)-GGFLR + RLQ-(N-(2,4-dinitrophenyl)ethylenediamine) + (o-aminobenzoyl)-GGFLRR + LQ-(N-(2,4-dinitrophenyl)ethylenediamine) (cleavage at the R-R or at the R-X bond) [Oliveira 2002]; (o-aminobenzoyl)-GGFLRRNQ-(N-(2,4-dinitrophenyl)ethylenediamine) + H2O -> (o-aminobenzoyl)-GGFLR + RNQ-(N-(2,4-dinitrophenyl)ethylenediamine) + (o-aminobenzoyl)-GGFLRR + NQ-(N-(2,4-dinitrophenyl)ethylenediamine) (cleavage at the R-R or at the R-X bond) [Oliveira 2002]; (o-aminobenzoyl)-GGFLRRPQ-(N-(2,4-dinitrophenyl)ethylenediamine) + H2O -> (o-aminobenzoyl)-GGFLR + RPQ-(N-(2,4-dinitrophenyl)ethylenediamine) [Oliveira 2002]; (o-aminobenzoyl)-GGFLRRRQ-(N-(2,4-dinitrophenyl)ethylenediamine) + H2O -> (o-aminobenzoyl)-GGFLR + RRQ-(N-(2,4-dinitrophenyl)ethylenediamine) [Oliveira 2002]; (o-aminobenzoyl)-GGFLRRV-(N-(2,4-dinitrophenyl)ethylenediamine) + H2O -> (o-aminobenzoyl)-GGFLR + RV-(N-(2,4-dinitrophenyl)ethylenediamine) (cleavage at the R-R or at the R-X bond) [Oliveira 2002]; (o-aminobenzoyl)-GGFLRRVQ-(N-(2,4-dinitrophenyl)ethylenediamine) + H2O -> (o-aminobenzoyl)-GGFLR + RVQ-(N-(2,4-dinitrophenyl)ethylenediamine) [Oliveira 2002]; (o-aminobenzoyl)-GGFLRRYQ-(N-(2,4-dinitrophenyl)ethylenediamine) + H2O -> (o-aminobenzoyl)-GGFLR + RYQ-(N-(2,4-dinitrophenyl)ethylenediamine) + (o-aminobenzoyl)-GGFLRR + YQ-(N-(2,4-dinitrophenyl)ethylenediamine) (cleavage at the R-R or at the R-X bond) [Oliveira 2002]; 2-aminobenzoyl-GFSHFRQ-N-(2,4-dinitrophenyl)ethylenediamine + H2O -> 2-aminobenzoyl-GFSH + FRQ-N-(2,4-dinitrophenyl)ethylenediamine [Machado 2006]; LTLRTKL + H2O -> LTLR + Thr + Lys-Leu (at 91% of the rate with RPPGF-SP-FR) [Machado 2006]; phosphorylation of substrates reduces catalytic activity, phosphorylation of competitive inhibitors only alters their Ki-values [Machado 2006]; pTLRTKL + H2O -> phospho-Thr-Leu-Arg + L-tyrosine + Lys-Leu (at 10% of the rate with RPPGF-SP-FR) [Machado 2006]
Substrates and products in Sus scrofa: RPPGFSPFR + H2O -> RPPGF + Ser-Pro + Phe-Arg [Machado 2006]; VVYPW-TQ-RY-KL + H2O -> VVYPW + Thr-Gln + Arg-Tyr + Lys-Leu (at 9% of the rate with RPPGF-SP-FR) [Machado 2006]
Metals and ions in Sus scrofa: Zn2+ (0.001 mM, stimulates) [Dahms 1992]; KCl (strong activation) [Oliveira 2002]; Na2SO4 (strong activation) [Oliveira 2002]; NaCl (strong activation) [Oliveira 2002]; NaI (modest activation) [Oliveira 2002]; NH4Cl (modest activation) [Oliveira 2002]
Inhibitors (-) in Sus scrofa: 1,10-phenanthroline [Dahms 1992, Akopyan 1994]; Arg-Pro-Lys-Pro [Dahms 1992]; EDTA [Dahms 1992]; chymostatin [Akopyan 1994]; Cu2+ (0.1 mM, 90% inhibition) [Akopyan 1994]; dithiothreitol [Akopyan 1994]; EDTA (no inhibition) [Akopyan 1994]; N-(phenylethylphosphonyl)-Gly-L-Pro-L-aminohexanoic acid [Akopyan 1994]; NEM [Akopyan 1994]; PCMB [Akopyan 1994]; Zn2+ (0.1 mM ZnCl2, complete inhibition) [Akopyan 1994]; L-phospho-Thr-Leu-Arg-Thr-Lys-Leu (comparison with inhibitory effect on EC3.4.24.16 and angiotensin-converting enzyme) [Machado 2006]; LTLRTKL (comparison with inhibitory effect on EC3.4.24.16 and angiotensin-converting enzyme) [Machado 2006]; LVVYPW-phenylThr-Gln-Arg-Tyr (comparison with inhibitory effect on EC3.4.24.16 and angiotensin-converting enzyme) [Machado 2006]; LVVYPWTQRY (comparison with inhibitory effect on EC3.4.24.16 and angiotensin-converting enzyme) [Machado 2006]; phosphorylation of substrates reduces catalytic activity, phosphorylation of competitive inhibitors only alters their Ki-values [Machado 2006]; VVYPW-phenylThr-Gln-Arg-Tyr (comparison with inhibitory effect on EC3.4.24.16 and angiotensin-converting enzyme) [Machado 2006]; VVYPWTQRY (comparison with inhibitory effect on EC3.4.24.16 and angiotensin-converting enzyme) [Machado 2006]
Ki in Sus scrofa: 0.0008 mM for LVVYPW-phenylThr-Gln-Arg-Tyr (pH 8.0, 37°C) [Machado 2006]; 0.0014 mM for VVYPWTQRY (pH 8.0, 37°C) [Machado 2006]; 0.0021 mM for LVVYPWTQRY (pH 8.0, 37°C) [Machado 2006]; 0.0026 mM for LTLRTKL (pH 8.0, 37°C) [Machado 2006]; 0.0046 mM for VVYPW-phenylThr-Gln-Arg-Tyr (pH 8.0, 37°C) [Machado 2006]; 0.0063 mM for L-phospho-Thr-Leu-Arg-Thr-Lys-Leu (pH 8.0, 37°C) [Machado 2006]
KM in Sus scrofa: 32.5 mM for propionyl-Gly-Ser-Pro-(farnesyl-Cys)-Val-Leu-Met [Akopyan 1994]; 0.0005 mM for (o-aminobenzoyl)-GGFLRRAQ-(N-(2,4-dinitrophenyl)ethylenediamine) (pH 7.4. 37°C) [Oliveira 2002]; 0.0006 mM for (o-aminobenzoyl)-GGFLRRYQ-(N-(2,4-dinitrophenyl)ethylenediamine) (pH 7.4. 37°C) [Oliveira 2002]; 0.0007 mM for (o-aminobenzoyl)-GGFLRRFQ-(N-(2,4-dinitrophenyl)ethylenediamine) (pH 7.4. 37°C) [Oliveira 2002]; 0.0007 mM for (o-aminobenzoyl)-GGFLRRLQ-(N-(2,4-dinitrophenyl)ethylenediamine) (pH 7.4. 37°C) [Oliveira 2002]; 0.0012 mM for (o-aminobenzoyl)-GGFLRRPQ-(N-(2,4-dinitrophenyl)ethylenediamine) (pH 7.4. 37°C) [Oliveira 2002]; 0.0015 mM for (o-aminobenzoyl)-GGFLRRNQ-(N-(2,4-dinitrophenyl)ethylenediamine) (pH 7.4. 37°C) [Oliveira 2002]; 0.0017 mM for (o-aminobenzoyl)-GGFLRRHQ-(N-(2,4-dinitrophenyl)ethylenediamine) (pH 7.4. 37°C) [Oliveira 2002]; 0.0018 mM for (o-aminobenzoyl)-GGFLRRIQ-(N-(2,4-dinitrophenyl)ethylenediamine) (pH 7.4. 37°C) [Oliveira 2002]; 0.0019 mM for (o-aminobenzoyl)-GGFLRREQ-(N-(2,4-dinitrophenyl)ethylenediamine) (pH 7.4. 37°C) [Oliveira 2002]; 0.0021 mM for (o-aminobenzoyl)-GGFLRRVQ-(N-(2,4-dinitrophenyl)ethylenediamine) (pH 7.4. 37°C) [Oliveira 2002]; 0.0022 mM for (o-aminobenzoyl)-GGFLRRV-(N-(2,4-dinitrophenyl)ethylenediamine) (pH 7.4. 37°C) [Oliveira 2002]; 0.0023 mM for (o-aminobenzoyl)-GGFLRRRQ-(N-(2,4-dinitrophenyl)ethylenediamine) (pH 7.4. 37°C) [Oliveira 2002]; 0.0033 mM for (o-aminobenzoyl)-GGFLRRDQ-(N-(2,4-dinitrophenyl)ethylenediamine) (pH 7.4. 37°C) [Oliveira 2002]
kcat in Sus scrofa: 0.1 s-1 for (o-aminobenzoyl)-GGFLRRIQ-(N-(2,4-dinitrophenyl)ethylenediamine) (pH 7.4. 37°C, cleavage of the R-I bond) [Oliveira 2002]; 0.2 s-1 for (o-aminobenzoyl)-GGFLRRFQ-(N-(2,4-dinitrophenyl)ethylenediamine) (pH 7.4. 37°C, cleavage of the R-R bond) [Oliveira 2002]; 0.2 s-1 for (o-aminobenzoyl)-GGFLRRLQ-(N-(2,4-dinitrophenyl)ethylenediamine) (pH 7.4. 37°C, cleavage of the R-R bond) [Oliveira 2002]; 0.2 s-1 for (o-aminobenzoyl)-GGFLRRYQ-(N-(2,4-dinitrophenyl)ethylenediamine) (pH 7.4. 37°C, cleavage of the R-Y bond) [Oliveira 2002]; 0.3 s-1 for (o-aminobenzoyl)-GGFLRRFQ-(N-(2,4-dinitrophenyl)ethylenediamine) (pH 7.4. 37°C, cleavage of the R-F bond) [Oliveira 2002]; 0.3 s-1 for (o-aminobenzoyl)-GGFLRRNQ-(N-(2,4-dinitrophenyl)ethylenediamine) (pH 7.4. 37°C, cleavage of the R-N bond) [Oliveira 2002]; 0.3 s-1 for (o-aminobenzoyl)-GGFLRRYQ-(N-(2,4-dinitrophenyl)ethylenediamine) (pH 7.4. 37°C, cleavage of the R-R bond) [Oliveira 2002]; 0.5 s-1 for (o-aminobenzoyl)-GGFLRRLQ-(N-(2,4-dinitrophenyl)ethylenediamine) (pH 7.4. 37°C, cleavage of the R-L bond) [Oliveira 2002]; 0.6 s-1 for (o-aminobenzoyl)-GGFLRRHQ-(N-(2,4-dinitrophenyl)ethylenediamine) (pH 7.4. 37°C, cleavage of the R-H bond) [Oliveira 2002]; 0.6 s-1 for (o-aminobenzoyl)-GGFLRRNQ-(N-(2,4-dinitrophenyl)ethylenediamine) (pH 7.4. 37°C, cleavage of the R-R bond) [Oliveira 2002]; 0.7 s-1 for (o-aminobenzoyl)-GGFLRRIQ-(N-(2,4-dinitrophenyl)ethylenediamine) (pH 7.4. 37°C, cleavage of the R-R bond) [Oliveira 2002]; 1 s-1 for (o-aminobenzoyl)-GGFLRRDQ-(N-(2,4-dinitrophenyl)ethylenediamine) (pH 7.4. 37°C, cleavage of the R-R bond) [Oliveira 2002]; 1.1 s-1 for (o-aminobenzoyl)-GGFLRREQ-(N-(2,4-dinitrophenyl)ethylenediamine) (pH 7.4. 37°C, cleavage of the R-R bond) [Oliveira 2002]; 1.4 s-1 for (o-aminobenzoyl)-GGFLRRVQ-(N-(2,4-dinitrophenyl)ethylenediamine) (pH 7.4. 37°C, cleavage of the R-R bond) [Oliveira 2002]; 1.6 s-1 for (o-aminobenzoyl)-GGFLRRHQ-(N-(2,4-dinitrophenyl)ethylenediamine) (pH 7.4. 37°C, cleavage of the R-R bond) [Oliveira 2002]; 1.8 s-1 for (o-aminobenzoyl)-GGFLRRPQ-(N-(2,4-dinitrophenyl)ethylenediamine) (pH 7.4. 37°C, cleavage of the R-R bond) [Oliveira 2002]; 2 s-1 for (o-aminobenzoyl)-GGFLRRV-(N-(2,4-dinitrophenyl)ethylenediamine) (pH 7.4. 37°C, cleavage of the R-R bond) [Oliveira 2002]; 3.2 s-1 for (o-aminobenzoyl)-GGFLRRAQ-(N-(2,4-dinitrophenyl)ethylenediamine) (pH 7.4. 37°C, cleavage of the R-R bond) [Oliveira 2002]; 3.3 s-1 for (o-aminobenzoyl)-GGFLRRRQ-(N-(2,4-dinitrophenyl)ethylenediamine) (pH 7.4. 37°C, cleavage of the R-R bond) [Oliveira 2002]
Specific activity in Sus scrofa: 0.00037 µmol/min/mg [Akopyan 1994]
Localisation in Sus scrofa: microsome [Akopyan 1994]
Source tissue in Sus scrofa: brain [Dahms 1992, Akopyan 1994]; liver [Oliveira 2002]
Subunits in Sus scrofa: monomer (1 * 70000, SDS-PAGE) [Dahms 1992]
Molecular weight in Sus scrofa: 66000-70000 Da (gel filtration) [Dahms 1992]; 70000 Da (1 * 70000, SDS-PAGE) [Dahms 1992]; 70000 Da (gel filtration) [Akopyan 1994]
pH optimum in Sus scrofa: 6.2-7.5 [Akopyan 1994]
pH range in Sus scrofa: 6-8.5 (pH 6.0: about 35% of maximal activity, pH 8.5: about 45% of maximal activity) [Akopyan 1994]
Cloning in Sus scrofa: overexpression in Escherichia coli [Rioli 1998]
Names used in Sus scrofa: EP24.15 [Rioli 1998]

References:
[Dahms 1992] Dahms, P.; Mentlein, R. Purification of the main somatostatin-degrading proteases from rat and pig brains, their action on other neuropeptides, and their identification as endopeptidases 24.15 and 24.16 (1992), Eur. J. Biochem., 208, 145-154.
[Rioli 1998] Rioli, V.; Kato, A.; Portaro, F.C.V.; Cury, G.K.; te Kaat, K.; Vincent, B.; Checler, F.; Camargo, A.C.M.; Glucksman, M.J.; Roberts, J.L.; Hirose, S.; Ferro, E.S. Neuropeptide specificity and inhibition of recombinant isoforms of the endopeptidase 3.4.24.16 family: comparison with the related recombinant endopeptidase 3.4.24.15 (1998), Biochem. Biophys. Res. Commun., 250, 5-11.
[Akopyan 1994] Akopyan, T.N.; Couedel, Y.; Orlowski, M.; Fournie-Zaluski, M.C.; Roques, B.P. Proteolytic processing of farnesylated peptides: assay and partial purification from pig brain membranes of an endopeptidase which has the characteristics of E.C. 3.4.24.15 (1994), Biochem. Biophys. Res. Commun., 198, 787-794.
[Barrett 1995] Barrett, A.J.; Brown, M.A.; Dando, P.M.; Knight, C.G.; McKie, N.; Rawlings, N.D.; Serizawa, A. Thimet oligopeptidase and oligopeptidase M or neurolysin (1995), Methods Enzymol., 248, 529-556.
[Kim 2003] Kim, S.I.; Pabon, A.; Swanson, T.A.; Glucksman, M.J. Regulation of cell-surface major histocompatibility complex class I expression by the endopeptidase EC3.4.24.15 (thimet oligopeptidase) (2003), Biochem. J., 375, 111-120.
[Oliveira 2002] Oliveira, V.; Gatti, R.; Rioli, V.; Ferro, E.S.; Spisni, A.; Camargo, A.C.; Juliano, M.A.; Juliano, L. Temperature and salts effects on the peptidase activities of the recombinant metallooligopeptidases neurolysin and thimet oligopeptidase (2002), Eur. J. Biochem., 269, 4326-4334.
[Saric 2001] Saric, T.; Beninga, J.; Graef, C.I.; Akopian, T.N.; Rock, K.L.; Goldberg, A.L. Major histocompatibility complex class I-presented antigenic peptides are degraded in cytosolic extracts primarily by thimet oligopeptidase (2001), J. Biol. Chem., 276, 36474-36481.
[Ray 2004] Ray, K.; Hines, C.S.; Coll-Rodriguez, J.; Rodgers, D.W. Crystal structure of human thimet oligopeptidase provides insight into substrate recognition, regulation, and localization (2004), J. Biol. Chem., 279, 20480-20489.
[Machado 2006] Machado, M.F.; Cunha, F.M.; Berti, D.A.; Heimann, A.S.; Klitzke, C.F.; Rioli, V.; Oliveira, V.; Ferro, E.S. Substrate phosphorylation affects degradation and interaction to endopeptidase 24.15, neurolysin, and angiotensin-converting enzyme (2006), Biochem. Biophys. Res. Commun., 339, 520-525.
[Shivakumar 2005] Shivakumar, B.R.; Wang, Z.; Hammond, T.G.; Harris, R.C. EP24.15 interacts with the angiotensin II type I receptor and bradykinin B2 receptor (2005), Cell Biochem. Funct., 23, 195-204.
[Dubois 2006] Dubois, V.; Nieder, M.; Collot, F.; Negrouk, A.; Nguyen, T.T.; Gangwar, S.; Reitz, B.; Wattiez, R.; Dasnois, L.; Trouet, A. Thimet oligopeptidase (EC 3.4.24.15) activates CPI-0004Na, an extracellularly tumour-activated prodrug of doxorubicin (2006), Eur. J. Cancer, 42, 3049-3056.
[Saric 2004] Saric, T.; Graef, C.I.; Goldberg, A.L. Pathway for degradation of peptides generated by proteasomes: a key role for thimet oligopeptidase and other metallopeptidases (2004), J. Biol. Chem., 279, 46723-46732.
[Jeske 2004] Jeske, N.A.; Glucksman, M.J.; Roberts, J.L. Metalloendopeptidase EC3.4.24.15 is constitutively released from the exofacial leaflet of lipid rafts in GT1-7 cells (2004), J. Neurochem., 90, 819-828.
[Lim 2007] Lim, E.J.; Sampath, S.; Coll-Rodriguez, J.; Schmidt, J.; Ray, K.; Rodgers, D.W. Swapping the substrate specificities of the neuropeptidases neurolysin and thimet oligopeptidase (2007), J. Biol. Chem., 282, 9722-9732.
[Sanden 2008] Sanden, C.; Enquist, J.; Bengtson, S.H.; Herwald, H.; Leeb-Lundberg, F.L. Kinin B2 receptor-mediated bradykinin internalization and metalloendopeptidase EP24.15-dependent intracellular bradykinin degradation (2008), J. Pharmacol. Exp. Ther., 326, 24-32.
[Paschoalin 2007] Paschoalin, T.; Carmona, A.K.; Rodrigues, E.G.; Oliveira, V.; Monteiro, H.P.; Juliano, M.A.; Juliano, L.; Travassos, L.R. Characterization of thimet oligopeptidase and neurolysin activities in B16F10-Nex2 tumor cells and their involvement in angiogenesis and tumor growth (2007), Mol. Cancer, 6, 44.
[Kitabgi 2006] Kitabgi, P. Inactivation of neurotensin and neuromedin N by Zn metallopeptidases (2006), Peptides, 27, 2515-2522.
[Machado 2010] Machado, M.F.; Marcondes, M.F.; Rioli, V.; Ferro, E.S.; Juliano, M.A.; Juliano, L.; Oliveira, V. Catalytic properties of thimet oligopeptidase H600A mutant (2010), Biochem. Biophys. Res. Commun., 394, 429-433.
[Crack 1999] Crack, P.J.; Wu, T.J.; Cummins, P.M.; Ferro, E.S.; Tullai, J.W.; Glucksman, M.J.; Roberts, J.L. The association of metalloendopeptidase EC 3.4.24.15 at the extracellular surface of the AtT-20 cell plasma membrane (1999), Brain Res., 835, 113-124.
[Wu 2005] Wu, T.J.; Mani, S.K.; Glucksman, M.J.; Roberts, J.L. Stimulation of luteinizing hormone-releasing hormone (LHRH) gene expression in GT1-7 cells by its metabolite, LHRH-(1-5) (2005), Endocrinology, 146, 280-286.
[Russo 2009] Russo, L.C.; Goni, C.N.; Castro, L.M.; Asega, A.F.; Camargo, A.C.; Trujillo, C.A.; Ulrich, H.; Glucksman, M.J.; Scavone, C.; Ferro, E.S. Interaction with calmodulin is important for the secretion of thimet oligopeptidase following stimulation (2009), FEBS J., 276, 4358-4371.
[Cyr 2010] Cyr, N.E.; Kua, L.H.; Bruce, L.A.; Chadwick, J.G.; Tetel, M.J.; Wolfson, A.J. Nuclear thimet oligopeptidase is coexpressed with oestrogen receptor alpha in hypothalamic cells and regulated by oestradiol in female mice (2010), J. Neuroendocrinol., 22, 936-943.
[Kessler 2011] Kessler, J.H.; Khan, S.; Seifert, U.; Le Gall, S.; Chow, K.M.; Paschen, A.; Bres-Vloemans, S.A.; de Ru, A.; van Montfoort, N.; Franken, K.L.; Benckhuijsen, W.E.; Brooks, J.M.; van Hall, T.; Ray, K.; Mulder, A.; Doxiadis, I.I.; van Swieten, P.F.; Overkleeft, H.S.; Prat, A.; Tomkinson, B.; Neefjes, J.; Klo, K.l.o.e. Antigen processing by nardilysin and thimet oligopeptidase generates cytotoxic T cell epitopes (2011), Nat. Immunol., 12, 45-53.
[Guinan 2013] Guinan, A.F.; Rochfort, K.D.; Fitzpatrick, P.A.; Walsh, T.G.; Pierotti, A.R.; Phelan, S.; Murphy, R.P.; Cummins, P.M. Shear stress is a positive regulator of thimet oligopeptidase (EC3.4.24.15) in vascular endothelial cells: consequences for MHC1 levels (2013), Cardiovasc. Res., 99, 545-554.
[Simoes 2014] Simoes, P.S.; Visniauskas, B.; Perosa, S.R.; Yacubian, E.M.; Centeno, R.; Canzian, M.; Lopes-Cendes, I.; Maurer Morelli, C.V.; Carrete, H.; Cavalheiro, E.A.; Tufik, S.; Chagas, J.R.; Mazzacoratti, M.d.a..G. Expression and activity of thimet oligopeptidase (TOP) are modified in the hippocampus of subjects with temporal lobe epilepsy (TLE) (2014), Epilepsia, 55, 754-762.
[Ferreira 2013] Ferreira, J.C.; Icimoto, M.Y.; Marcondes, M.F.; Oliveira, V.; Nascimento, O.R.; Nantes, I.L. Recycling of the high valence States of heme proteins by cysteine residues of THIMET-oligopeptidase (2013), PLoS ONE, 8, e79102.
[Santos 2019] Santos, N.B.; Franco, R.D.; Camarini, R.; Munhoz, C.D.; Eichler, R.A.S.; Gewehr, M.C.F.; Reckziegel, P.; Llanos, R.P.; Dale, C.S.; Silva, V.R.O.D.; Borges, V.F.; Lima, B.H.F.; Cunha, F.Q.; Visniauskas, B.; Chagas, J.R.; Tufik, S.; Peres, F.F.; Abilio, V.C.; Florio, J.C.; Iwai, L.K.; Rioli, V.; Presoto, B.C.; Guimaraes, A.O.; Pesquero, J.B.; Bader, M.; Castro, L.M.; Ferro, E.S. Thimet oligopeptidase (EC 3.4.24.15) key functions suggested by knockout mice phenotype characterization (2019), Biomolecules, 9, 382 .
[Icimoto 2017] Icimoto, M.Y.; Ferreira, J.C.; Yokomizo, C.H.; Bim, L.V.; Marem, A.; Gilio, J.M.; Oliveira, V.; Nantes, I.L. Redox modulation of thimet oligopeptidase activity by hydrogen peroxide (2017), FEBS Open Bio, 7, 1037-1050 .